# pyridostigmine
Type: synthetic organic, approved drug

Targets:
- acetylcholinesterase (Yt blood group) [ACHE] (inhibitor, inhibition; pIC50 6.4; human; PMID 20627738)
- butyrylcholinesterase [BCHE] (inhibitor, inhibition; pIC50 6.1; human; PMID 20627738)